Organism: Vibrio campbellii (strain ATCC BAA-1116)

Member: 7-cyano-7-deazaguanine synthase, gene queC (VIBHAR_02384), UniProt A7MW43, EC 6.3.4.20
  7-carboxy-7-carbaguanine + NH4(+) + 2 ATP => 7-cyano-7-carbaguanine + 2 AMP + 2 diphosphate + 2 H(+) [RHEA:27982]
  7-carboxy-7-carbaguanine + ATP + H(+) => 7-carboxyadenylyl-7-carbaguanine + diphosphate [RHEA:85175]
  7-carboxyadenylyl-7-carbaguanine + NH4(+) => 7-amido-7-carbaguanine + AMP + 2 H(+) [RHEA:85179]
  7-amido-7-carbaguanine + ATP => 7-iminomethyladenylyl-7-carbaguanine + diphosphate [RHEA:85183]
  7-iminomethyladenylyl-7-carbaguanine => 7-cyano-7-carbaguanine + AMP + H(+) [RHEA:85187]
  Cofactors: Zn(2+)
  Evidence for the pathway: by sequence model

Pathway: 7-cyano-7-deazaguanine biosynthesis (purine metabolism) in Vibrio campbellii (strain ATCC BAA-1116).
